# RutR regulon

Organism: Ralstonia eutropha JMP134
Source: RegPrecise 3
Regulator type: Transcription factor
Regulation mode: repressor (activator)
Size: 9 genes in 1 operons
Method: comparative genomics reconstruction; positions are relative to the first gene's start codon

Regulated operons:
- ribA2-PF07958-upp-rutR-ppuB-ppuA-ppuC-ppuD-codA. Site: ACTTGACCATTTGGTCAGGA at -45 (score 7.1). Genes: ribA2 (Reut_B3985): GTP cyclohydrolase II (EC 3.5.4.25 ) homolog; PF07958 (Reut_B3986): Conserved hypothetical protein; upp (Reut_B3987): Uracil phosphoribosyltransferase (EC 2.4.2.9); rutR (Reut_B3988): Transcriptional regulator, TetR family; ppuB (Reut_B3989): Predicted ABC transporter, substrate-binding protein precursor; ppuA (Reut_B3990): Predicted ABC transporter, ATP-binding protein; ppuC (Reut_B3991): Predicted ABC transporter, permease protein; ppuD (Reut_B3992): Predicted ABC transporter, inner membrane protein precursor; codA (Reut_B3993): Cytosine deaminase (EC 3.5.4.1).

Biological process: Pyrimidine utilization
Effector: Uracil
Regulator family: TetR
Regulator locus tag: Reut_B3988
Regulog: RutR - Ralstonia
